Candidate Mus musculus genes, from OCR of the figure and alias matching: Mtor, Sos1, ras

Caption: Treating RASopathies. Researchers have developed several classes of drugs that target RAS activation and components of the MAPK or the PI3K/AKT pathway. Drugs that inhibit RAS activation include those that target RAS directly (e.g. sotorasib), inhibit RAS membrane localization (e.g. tipifarnib), prevent the activity of SHP2 (e.g. RMC-4550), inhibit the interaction of RAS with its exchange factor SOS1 (e.g. BI 1701963), or block the kinase activity of receptor tyrosine kinases (e.g. dasatinib). Please see the text for more details. Blue font indicates preclinical tool compounds; black font indicates a drug in clinical development. Several have been FDA approved for the treatment of cancer, including sotorasib, trametinib and copanlisib, among others, and could potentially be used for the treatment of RASopathies. TTM, tetrathiomolybate.
Paper: The RASopathies: from pathogenetics to therapeutics. Katie E. Hebron, et al. Dis Model Mech. 2022 Feb 1;15(2):dmm049107. PMC8862741, F4
Pathway figure: RASopathies: from pathogenetics to therapeutics
